CDCA2 (Homo sapiens): relations recorded in Comparative Toxicogenomics Database
Gene-to-gene relations here were derived automatically, often by joining two papers through a shared chemical. They need not mean that one gene acts on the other.

CDCA2 has its expression controlled by INS [PMID 28628672]; NOG [PMID 27188386].
CDCA2 has its state changed by AQP7 [PMID 11972053, 32406909]; AQP9 [PMID 11972053, 19341753, 32406909]; AS3MT [PMID 28537708, 32406909]; CTSL [PMID 23968587, 32406909]; GSTO1 [PMID 16930657, 32406909]; PNP [PMID 12928150, 19248796, 32406909]; SLCO1B1 [PMID 16479312, 32406909].
CDCA2 is affected by (-)-demecolcine [PMID 23649840]; 2,2',4,4'-Tetrabromodiphenyl ether [PMID 31173147]; 2-palmitoylglycerol [PMID 37199045]; 3-isobutyl-1-methyl-7H-xanthine [PMID 28628672]; 5-aza-2'-deoxycytidine [PMID 23300844]; CGP 52608 [PMID 28238834]; Dasatinib [PMID 20579391]; Enterolactone [PMID 19167446]; FR900359 [PMID 37730182]; N-Nitrosopyrrolidine [PMID 32234424]; Resveratrol [PMID 19167446]; aflatoxin B1 [PMID 20106945]; all-trans-retinoic acid [PMID 33167477]; aristolochic acid A [PMID 33212167]; arsenite(3-) [PMID 32406909]; azathioprine [PMID 22623647]; benzene [PMID 21843810]; benzo[a]pyrene diol epoxide I [PMID 20018196, 20382639]; bis(2-chloroethyl) sulfide [PMID 25102026]; bisphenol A [PMID 25181051, 28628672, 29275510, 32156529, 34947998]; bisphenol F [PMID 28628672]; cadmium atom [PMID 21120746]; caffeine [PMID 35688186]; calcitriol [PMID 21592394]; cisplatin [PMID 23300844].
CDCA2 is affected by cobalt dichloride [PMID 19320972]; copper(II) sulfate [PMID 19549813]; coumestrol [PMID 19167446]; cyclosporin A [PMID 19159671, 20106945, 21632981, 25562108]; dexamethasone [PMID 28628672]; diallyl trisulfide [PMID 34995734]; dioxygen [PMID 26516004]; dorsomorphin [PMID 27188386]; doxorubicin [PMID 30031762]; geldanamycin [PMID 26705709]; hydrogen peroxide [PMID 20044591]; hydroquinone [PMID 23416264]; indometacin [PMID 28628672]; lead(0) [PMID 28903495]; leflunomide [PMID 28988120]; lucanthone [PMID 21148553]; mercury dichloride [PMID 27188386]; motexafin gadolinium [PMID 16357179]; nickel atom [PMID 25583101]; niclosamide [PMID 28284560]; paracetamol [PMID 22230336]; pinosylvin [PMID 23333577]; silicon dioxide [PMID 25895662]; sodium arsenite [PMID 29301061]; sunitinib [PMID 31533062].
CDCA2 is affected by temozolomide [PMID 31758290]; testosterone [PMID 21592394]; thimerosal [PMID 27188386]; trichostatin A [PMID 24935251, 26272509, 27188386]; tunicamycin [PMID 22378314]; urethane [PMID 28818685]; valproic acid [PMID 23179753, 27188386]; vorinostat [PMID 27188386]; zinc acetate [PMID 16357179].
CDCA2 is in a complex with G3BP1; RORA.